microRNA: hsa-miR-1343-5p
Species: Homo sapiens
Database: miRTarBase
Content: experimentally tested microRNA to target interactions; genes are those of the organism named

Weak evidence from HITS-CLIP, PMID 19536157 (4):
HLX, SOWAHA, PXDC1, THBS2

Weak evidence from HITS-CLIP, PMID 23313552 (4):
MOB3A, GXYLT2, SLC10A6, HBS1L

Weak evidence from HITS-CLIP, PMID 23706177 (1):
- EVC (EvC ciliary complex subunit 1)

Weak evidence from HITS-CLIP, PMID 23824327 (10):
- MSI1 (musashi RNA binding protein 1)
- SYNJ2BP (synaptojanin 2 binding protein)
- SAMD9L (sterile alpha motif domain containing 9 like)
- NR2F6 (nuclear receptor subfamily 2 group F member 6)
- NLRC3 (NLR family CARD domain containing 3)
- USF2 (upstream transcription factor 2, c-fos interacting)
- MOB1B (MOB kinase activator 1B)
- CBX8 (chromobox 8)
- CBS (cystathionine beta-synthase)
- HEXA (hexosaminidase subunit alpha)

Weak evidence from HITS-CLIP, PMID 28735896 (1):
LHFPL4

Weak evidence from PAR-CLIP, PMID 20371350 (20):
ARMC12, LINC02907, KLK10, CDADC1, DIPK2B, GPR173, TMEM109, CPNE2, RGS19, CELSR2, GOSR1, CACNA1C, RIMBP3C, HNRNPA3, COL1A2, NAT10, AGO2, PCSK9, IL21R, LPCAT3

Weak evidence from PAR-CLIP, PMID 21572407 (2):
PHF8, TRIM44

Weak evidence from PAR-CLIP, PMID 22012620 (5):
ADRA2B, AP1G1, CDKN1A, IER5, PFN1

Weak evidence from PAR-CLIP, PMID 22100165 (3):
- GTPBP4 (GTP binding protein 4)
- RGS6 (regulator of G protein signaling 6)
- SFRP1 (secreted frizzled related protein 1)

Weak evidence from PAR-CLIP, PMID 22291592 (3):
ADAMTS14, DYRK1B, RPS6KA2

Weak evidence from PAR-CLIP, PMID 23446348 (8):
FLOT1, NAGK, RTL8A, MAPRE1, CDKN1B, FAM168A, YIPF4, SPRING1

Weak evidence from PAR-CLIP, PMID 23592263 (66):
ABCC5, ADCY9, ARRB1, ASCL2, ASPH, B4GALT5, C19orf47, CARD10, CASKIN1, CLSTN1, COX15, DAZAP2, DIRAS1, DTX2, EFNA1, EIF5AL1, ERC1, FASTK, FTSJ3, GNAI2, GRINA, HAND2, HDAC5, HIC2, HMX1,
ICOSLG, IDS, IGFBP4, KIF5A, LDB1, LGALS3BP, LIMD2, MARCKSL1, MARK2, MAT1A, MFRP, MSN, NFASC, NHERF2, PER3, PGPEP1, PHYHIP, PRR12, PSMD3, QSOX2, RAC1, RALGAPA2, RPRM, SCARF2, SEPTIN8,
SHISA6, SLC19A3, SLC47A1, SUMO1, SYNGR1, TIPE3, TMEM81, TRAF6, UBFD1, UBTF, UNC13A, VPS35, YWHAZ, ZNF561, ZNF740, ZNF8

Weak evidence from PAR-CLIP, PMID 24398324 (3):
HOXC6, ABCF2, SRCAP

Weak evidence from PAR-CLIP, PMID 26701625 (54):
- ADGRL1 (adhesion G protein-coupled receptor L1)
- AMOTL2 (angiomotin like 2)
- AP1B1 (adaptor related protein complex 1 subunit beta 1)
- ARL8A (ARF like GTPase 8A)
- BRD2 (bromodomain containing 2)
- C10orf95 (chromosome 10 open reading frame 95)
- C8orf82 (chromosome 8 open reading frame 82)
- CAMTA2 (calmodulin binding transcription activator 2)
- CAPN1 (calpain 1)
- CAPS (calcyphosine)
- CBX5 (chromobox 5)
- CHERP (calcium homeostasis endoplasmic reticulum protein)
- DCAKD (dephospho-CoA kinase domain containing)
- DDA1 (DET1 and DDB1 associated 1)
- DUSP14 (dual specificity phosphatase 14)
- E2F1 (E2F transcription factor 1)
- EEF2 (eukaryotic translation elongation factor 2)
- EIF5A (eukaryotic translation initiation factor 5A)
- FAM53C (family with sequence similarity 53 member C)
- FKBP8 (FKBP prolyl isomerase 8)
- GET3 (guided entry of tail-anchored proteins factor 3, ATPase)
- GPAT4 (glycerol-3-phosphate acyltransferase 4)
- GPS1 (G protein pathway suppressor 1)
- GTPBP1 (GTP binding protein 1)
- HMGA1 (high mobility group AT-hook 1)
- HOXB6 (homeobox B6)
- HSP90AB1 (heat shock protein 90 alpha family class B member 1)
- ING4 (inhibitor of growth family member 4)
- LARP1 (La ribonucleoprotein 1, translational regulator)
- MAFK (MAF bZIP transcription factor K)
- MICOS10-NBL1 (MICOS10-NBL1 readthrough)
- MNT (MAX network transcriptional repressor)
- NACC1 (nucleus accumbens associated 1)
- NBL1 (NBL1, DAN family BMP antagonist)
- NCS1 (neuronal calcium sensor 1)
- NECTIN1 (nectin cell adhesion molecule 1)
- NPLOC4 (NPL4 homolog, ubiquitin recognition factor)
- NR1H2 (nuclear receptor subfamily 1 group H member 2)
- PLEKHM1 (pleckstrin homology and RUN domain containing M1)
- PPP2R2A (protein phosphatase 2 regulatory subunit Balpha)
- PSAP (prosaposin)
- PTPA (protein phosphatase 2 phosphatase activator)
- RAB11B (RAB11B, member RAS oncogene family)
- RHBDD1 (rhomboid domain containing 1)
- SCAMP4 (secretory carrier membrane protein 4)
- SECISBP2L (SECIS binding protein 2 like)
- SH3BP1 (SH3 domain binding protein 1)
- SIN3A (SIN3 transcription regulator family member A)
- SSU72 (SSU72 homolog, RNA polymerase II CTD phosphatase)
- TOR4A (torsin family 4 member A)
- TRMU (tRNA mitochondrial 2-thiouridylase)
- UBE2D3 (ubiquitin conjugating enzyme E2 D3)
- WASF2 (WASP family member 2)
- ZNF787 (zinc finger protein 787)

Weak evidence from PAR-CLIP, PMID 27292025 (9):
MSC, CLSTN2, GPRC5B, SLC6A4, MDK, MYBL2, GIPC1, TMEM184B, NIPAL3
